Drug: Suvecaltamide (USAN)
KEGG drug D12061

Properties:
Formula: C20H23F3N2O2
Exact mass: 380.1712
Mol weight: 380.40

Efficacy:
Tremor treatment, Calcium channel blocker

Targets:
CACNA1-T

Pathways of the targets:
MAPK signaling pathway (hsa04010)
Calcium signaling pathway (hsa04020)

Classification:
Target-based classification of drugs > Ion channels > Voltage-gated ion channels > Calcium channels > CACNA1-T

Comment:
Treatment of essential tremor
Chemical structure group: DG03155

Cross-references:
CAS: 953778-58-0
PubChem: 497620474
